Proposed regulatory mechanisms of the calcineurin pathway in C. auris
The calcineurin pathway regulates extreme thermotolerance, cell membrane and wall integrity, antifungal resistance, and virulence in Candida auris. Hyunjin Cha, et al. PLoS Pathog. 2025 Jul;21(7). PMC12324677, F7

The calcineurin pathway, consisting of the catalytic subunit Cna1 and the regulatory subunit Cnb1, regulates extreme thermotolerance, cell membrane and wall integrity, antifungal resistance, and virulence in C. auris. Upon calcium influx, activated calcineurin dephosphorylates Crz1, which translocates to the nucleus to modulate gene expression. While the calcineurin pathway promotes azole resistance, it exhibits antagonistic interactions with Crz1 in the regulation of echinocandin resistance and cell wall integrity maintenance. These findings underscore both the conserved and unique regulatory roles of the calcineurin pathway in C. auris. This figure was created through BioRender (https://biorender.com/)
